One subsystem of Kim2021 - Development of a Genome-Scale Metabolic Model and Phenome Analysis of the Probiotic Escherichia coli Strain Nissle 1917 (BioModels BIOMD0000001062), a genome-scale metabolic model of Escherichia coli: 6 reactions and 7 genes.
The model assigns no subsystems; reactions are grouped by the KEGG pathway of their KEGG reaction, so a group may be only a fragment of its pathway.

- L-Tryptophan + H2O <=> Indole + Ammonium + Pyruvate in the cytosol. Tryptophanase (L-tryptophan) (EC 4.1.99.1), encoded by tnaA [ECOLIN_RS21355].
- 2 Acetyl-CoA <=> Acetoacetyl-CoA + CoA in the cytosol. Acetyl-CoA C-acetyltransferase (EC 2.3.1.9), encoded by atoB [ECOLIN_RS12985] or fadI [ECOLIN_RS13555] or fadA [ECOLIN_RS22165].
- Acetoacetyl-CoA + H+ + NADH <=> (S)-3-Hydroxybutanoyl-CoA + NAD+ in the cytosol. 3-hydroxyacyl-CoA dehydrogenase (acetoacetyl-CoA) (EC 1.1.1.35), encoded by fadB [ECOLIN_RS25970] or fadJ [ECOLIN_RS13550].
- (S)-3-Hydroxybutanoyl-CoA <=> Crotonoyl-CoA + H2O in the cytosol. 3-hydroxyacyl-CoA dehydratase (3-hydroxybutanoyl-CoA) (EC 4.2.1.150, 4.2.1.17, 4.2.1.55), encoded by fadJ [ECOLIN_RS13550] or fadB [ECOLIN_RS25970].
- (S)-3-Hydroxybutanoyl-CoA + NAD+ => Acetoacetyl-CoA + H+ + NADH in the cytosol. 3-hydroxyacyl-CoA dehydrogenase (acetoacetyl-CoA) (EC 1.1.1.35), encoded by fadB [ECOLIN_RS25970] or fadJ [ECOLIN_RS13550].
- 2-Oxoglutarate + L-Tryptophan <=> Indolepyruvate + L-Glutamate in the cytosol. Tryptophan transaminase (EC 2.6.1.27), encoded by tyrB [ECOLIN_RS23420].

Genes: tnaA, fadJ, fadB, atoB, fadI, fadA, tyrB

Subsystem: Tryptophan metabolism